Ortholog: fibroblast growth factor 1
KEGG ortholog K18496
Symbol: FGF1

[Pathways]
- MAPK signaling pathway (map04010)
- Ras signaling pathway (map04014)
- Rap1 signaling pathway (map04015)
- Calcium signaling pathway (map04020)
- PI3K-Akt signaling pathway (map04151)
- Hippo signaling pathway (map04390)
- Regulation of actin cytoskeleton (map04810)
- Pathways in cancer (map05200)
- Melanoma (map05218)
- Breast cancer (map05224)
- Gastric cancer (map05226)

[Functional classification]
- KEGG Orthology (KO) > Brite Hierarchies > Protein families: signaling and cellular processes > Cytokines and neuropeptides
- KEGG Orthology (KO) > Brite Hierarchies > Protein families: signaling and cellular processes > Glycosaminoglycan binding proteins
- Cytokines and neuropeptides > Cytokines > Growth factors (RTK binding)
- Glycosaminoglycan binding proteins > Heparan sulfate / Heparin > Growth factors/receptors

[Genes in model organisms]
- Homo sapiens (human): FGF1
- Mus musculus (house mouse): Fgf1
- Rattus norvegicus (rat): Fgf1
- Danio rerio (zebrafish): fgf1b, fgf1a

[Cross-references]
- GO: 0005104

[References]
- Crumley G et al. The gene for human acidic fibroblast growth factor encodes two upstream exons alternatively spliced to the first coding exon. Biochem Biophys Res Commun 171:7-13 (1990) PMID:2393407
